# LTB4R2, leukotriene B4 receptor 2 (Homo sapiens)

Lipid-related gene in the LIPID MAPS Proteome Database (LMP000438). Gene ID 56413. UniProt Q9NPC1.

Synonyms: BLT2; BLTR2; JULF2; KPG_004; LTB4-R 2; LTB4-R2; NOP9
Map Location: 14q12
KEGG pathways: Calcium signaling pathway
Reactome pathways: GPCR ligand binding; Leukotriene receptors
GO function: leukotriene receptor activity (IEA)
GO component: integral component of membrane (IEA)
Domains: G protein-coupled receptor, rhodopsin-like; GPCR, rhodopsin-like, 7TM; Leukotriene B4 receptor; Leukotriene B4 type 2 receptor